Kinetic measurements of one enzymatic reaction
Trypanosoma brucei: trypanothione synthase (EC 6.3.1.9), tryS (Q8IEX1). Source: Dissecting the catalytic mechanism of Trypanosoma brucei trypanothione synthetase by kinetic analysis and computational modeling (PMID 23814051).
  forward direction

Reaction: Reduced glutathione <-> Enzyme-Glutathione complex (SABIO-RK)